glycolate and glyoxylate degradation II

Organism: Arabidopsis thaliana
Source: AraCyc 15.0

Identifier: GLYOXDEG-PWY
Synonyms: glyoxylate degradation
Pathway class: Glycolate Degradation
Linked pathways: (S)-malate -> glyoxylate cycle; glycolate -> photorespiration
Evidence: experimental
References: PMID 14966218, 15272001, 2914930

Summary:
General background: Glycolate as an intermediate of the photorespiration pathway as well as glyoxylate an compound involved in the glyoxylate cycle are compounds that can branch off from those pathways. Both compounds are recycled as carbon and energy source in the glycolate and glyoxylate degradation (this pathway) which channels the metabolism towards the TCA cycle II (plants and fungi), the central component of carbohydrate metabolism.

About the pathway: The two reactions of this pathway are embedded in other pathways as well (see photorespiration, glyoxylate cycle). The first step is catalyzed by glycolate dehydrogenase, the enzyme that oxidizes glycolate and forms glyoxylate. It has not been ruled out that the enzyme might be involved in other catalytic activities in vivo as well [PMID 14966218]. The second step is carried out by malate synthase, one of the key enzymes in the glyoxylate cycle. The enzyme has been identified in Arabidopsis and shown to be partially dispensable for lipid utilization and gluconeogenesis in Arabidopsis seedlings [PMID 15272001]. Usually the enzyme participates in storage lipid mobilization in germinating seeds and seedlings of higher plants by catalyzing the condensation of glyoxylate and acetyl coenzyme A to form malate [PMID 2914930].

Steps:
1. an oxidized electron acceptor + glycolate => a reduced electron acceptor + glyoxylate (EC 1.1.99.14; GLYCOLATEDEHYDRO-RXN)
   enzyme: glycolate oxidase, encoded by GDH (AT5G06580.1); located in plastid; evidence: experimental, PMID 14966218. Note: An enzyme has been purified that catalyzes the oxidation of glycolate to glyoxylate. However, in contrast to glycolate oxidases, located in peroxisomes of plants, this enzyme was characterized as a glycolate dehydrogenase. The enzymatic function remains the same but the enzyme is located in mitochondria and uses organic co-factors instead of molecular O2. Its function has been demonstrated by functional complementation of mutants of E. coli lacking glycolate oxidase activities. The glycolate dehydrogenase (At5g06580) of Arabidopsis resembles the algae enzymes indicating that the basic photorespiratory system of algae is conserved in higher plants [PMID 14966218].
2. acetyl-CoA + H2O + glyoxylate => H+ + (S)-malate + coenzyme A (EC 2.3.3.9; MALSYN-RXN)
   enzyme: malate synthase, encoded by MLS (AT5G03860.1); evidence: computational, experimental, PMID 2914930

Genes (2): AT5G06580, MLS
